MCM4 (SGD:S000006223)
Organism: Saccharomyces cerevisiae S288C
Type: Gene Ontology causal activity model

Annotated activities:
- MCM4 has DNA replication origin binding [direct assay: PMID 16824194]
- MCM4 acts in DNA strand elongation involved in DNA replication [mutant phenotype: PMID 10834843]
- MCM4 acts in DNA replication initiation [genetic interaction: PMID 2044962]
- MCM4 acts in pre-replicative complex assembly involved in nuclear cell cycle DNA replication [direct assay: PMID 16824194]
- MCM4 acts in DNA replication [direct assay: PMID 13679365]
- MCM4 acts in nuclear DNA replication [mutant phenotype: PMID 2044962]
- MCM4 acts in double-strand break repair via break-induced replication [mutant phenotype: PMID 20516198]
- MCM4 has single-stranded DNA binding [mutant phenotype: PMID 17895243]
- MCM4 has zinc ion binding [automatically integrated combinatorial: PMID 30358795]
Other statements:
- MCM4 (contributes to 3'-5' DNA helicase activity) [direct assay: PMID 13679365]
- MCM4 (contributes to DNA helicase activity) [direct assay: PMID 15723534]
- MCM4 (contributes to four-way junction helicase activity) [direct assay: PMID 13679365]
- MCM4 (contributes to single-stranded DNA helicase activity) [direct assay: PMID 18657510]
- MCM4 (located in cytoplasm) [direct assay: PMID 10704410]
- MCM4 (located in nuclear replication fork) [direct assay: PMID 16103218]
- MCM4 (located in nucleus) [direct assay: PMID 10704410]
- MCM4 (part of CMG complex) [direct assay: PMID 26524492]
- MCM4 (part of DNA replication preinitiation complex) [direct assay: PMID 9554851]
- MCM4 (part of MCM complex) [direct assay: PMID 12480933]
- MCM4 (part of MCM core complex) [direct assay: PMID 13679365]
- MCM4 (part of nuclear pre-replicative complex) [direct assay: PMID 9335335]